MNXR159283: 2-lysophosphatidylcholine O-acyl transferase (18:2(9Z,12Z)/16:0)

Reaction: 1-18:2(9Z,12Z)-2-lysophosphatidylcholine (MNXM1091653) + hexadecanoyl-CoA (MNXM1106160) = Phosphatidylcholine(18:2(9Z,12Z)/16:0) (MNXM1093779) + CoA (MNXM727276)
Not balanced or not checked.

The same reaction in each source database:
- BiGG LPCAT_LNA_PALM_sn2_c (2-lysophosphatidylcholine O-acyl transferase (18:2(9Z,12Z)/16:0)): Coenzyme A + Phosphatidylcholine(18:2(9Z,12Z)/16:0) = Palmitoyl-CoA (n-C16:0CoA) + 1-18:2(9Z,12Z)-2-lysophosphatidylcholine
